# tanzisertib
Type: synthetic organic

Targets:
mitogen-activated protein kinase 10 [MAPK10] (inhibitor, inhibition; pIC50 8.2; human; PMID 22244937)
mitogen-activated protein kinase 8 [MAPK8] (inhibitor, inhibition; pIC50 7.2; human; PMID 22244937)
mitogen-activated protein kinase 9 [MAPK9] (inhibitor, inhibition; pIC50 8.1; human; PMID 22244937)